Pathway: chorismate biosynthesis
Organism: Acidobacterium capsulatum (strain ATCC 51196 / DSM 11244 / BCRC 80197 / JCM 7670 / NBRC 15755 / NCIMB 13165 / 161)

Class: Metabolic intermediate biosynthesis

Sub-pathway: chorismate from D-erythrose 4-phosphate and phosphoenolpyruvate
Step 2 of 7: 3-dehydroquinate synthase, gene aroB (ACP_3135), UniProt C1F548, EC 4.2.3.4
  7-phospho-2-dehydro-3-deoxy-D-arabino-heptonate = 3-dehydroquinate + phosphate [RHEA:21968]
  Cofactors: Co(2+), Zn(2+), NAD(+)
  Location: Cytoplasm
  Evidence for the pathway: by sequence model
Step 7 of 7: Chorismate synthase, gene aroC (ACP_3127), UniProt C1F540, EC 4.2.3.5
  5-O-(1-carboxyvinyl)-3-phosphoshikimate = chorismate + phosphate [RHEA:21020]
  Cofactors: FMNH2
  Evidence for the pathway: by sequence model
